Curated chemical-gene interactions, Comparative Toxicogenomics Database
Organism: Mus musculus

Interactions in context:
- [the compound binds to and results in decreased activity of PTGS2 protein] which results in decreased chemical synthesis of and results in decreased secretion of Prostaglandin D2 (PMID 26359731)

Effects on cell and tissue processes:
- the compound results in increased negative regulation of prostaglandin biosynthetic process, in Sertoli Cells, Cell Line (PMID 26359731)

Compound: N-(2,3-dichloro-4-hydroxyphenyl)-1-methylcyclohexanecarboxamide (MeSH C451426)
